Caption: The proposed biosynthetic pathway of mycothiogranaticins. MshA, D-inositol-3-phosphate glycosyltransferase; MST, mycothiol-S transferase.
Paper: Discovery of Mycothiogranaticins from Streptomyces vietnamensis GIMV4.0001 and the Regulatory Effect of Mycothiol on the Granaticin Biosynthesis. Ming-Rong Deng, et al. Front Chem. 2021;9:802279. PMC8733708, F6
Pathway figure: Mycothiogranaticins from Streptomyces vietnamensis GIMV4.0001 and the Regulatory Effect of Mycothiol on the Granaticin Biosynthesis
